Exchange and demand reactions in Escherichia coli
Subsystem of Zhuang2011 - Ecoli FBA with membrane economics (BioModels MODEL1105030000), a genome-scale metabolic model of Escherichia coli. It holds 1 reaction.

Boundary reactions, extracellular, leaves the system: CMC.